Organism: Homo sapiens

Regulation collected from pathway and interaction resources:
1. Signalling regulators without a cited paper, each activates [this gene product]: PSAP [KEGG-MEDICUS]
2. FOXP3 (Forkhead box protein P3) regulates transcription of [this gene product] [HTRIdb; PMID 20554955]
3. STAT6 (Signal transducer and activator of transcription 6) regulates transcription of [this gene product] [PAZAR; PMID 21828071]
4. Transcription factors without a cited paper, each regulates transcription of [this gene product]: E2F1 [PAZAR, RegNetwork, TRED, DoRothEA confidence A]
5. Small molecules without a cited paper, each acts on [this gene product]: 2478 [CancerDrugsDB]

Intercellular roles and location: intracellular, transmembrane

Target: GALC
Identifier: P54803
Protein name: Galactocerebrosidase